Lysine degradation (KEGG pathway; reactions matched in BKMS-react)

- aldehyde dehydrogenase (NAD+) (EC 1.2.1.3) [Homo sapiens ALDH1A1, ALDH1B1, ALDH3A2, ALDH3B2, ALDH7A1, ALDH9A1, ALDH2; Mus musculus Aldh1a1, Aldh1a7, Aldh1b1, Aldh3a2, Aldh3b2, Aldh3b3, Aldh7a1, Aldh9a1, Aldh2; Saccharomyces cerevisiae S288C ALD2, ALD3, HFD1; Arabidopsis thaliana ALDH22A1, ALDH2B4, ALDH2B7, ALDH2C4, ALDH3F1, ALDH3H1, ALDH3I1, ALDH7B4; Bacillus subtilis subsp. subtilis str. 168 ywdH, aldX, dhaS, aldY]; 4-trimethylammoniobutyraldehyde dehydrogenase (EC 1.2.1.47) [Homo sapiens ALDH9A1; Mus musculus Aldh9a1; Arabidopsis thaliana ALDH10A8, ALDH10A9]; betaine-aldehyde dehydrogenase (EC 1.2.1.8) [Homo sapiens ALDH7A1; Mus musculus Aldh7a1; Escherichia coli K-12 betA, betB; Arabidopsis thaliana ALDH10A8, ALDH10A9; Bacillus subtilis subsp. subtilis str. 168 gbsA]: 4-trimethylammoniobutanal + NAD+ + H2O = 4-trimethylammoniobutanoate + NADH + 2 H+
   note: natural substrates
   ids: KEGG R03283; MetaCyc 1.2.1.47-RXN; SABIO-RK 3102; BRENDA BR29407
-  (EC 4.1.2): 4-Trimethylammoniobutanal + Glycine <=> (3S)-3-Hydroxy-N6,N6,N6-trimethyl-L-lysine
   note: 3-hydroxy-6-N-trimethyllysine aldolase; natural substrates
   ids: KEGG R03284
- L-erythro-3,5-diaminohexanoate dehydrogenase (EC 1.4.1.11): L-erythro-3,5-diaminohexanoate + H2O + NAD+ = (S)-5-amino-3-oxohexanoate + NH3 + NADH + H+
   note: natural substrates
   ids: KEGG R03349; MetaCyc 1.4.1.11-RXN; BRENDA BR36859
- D-octopine dehydrogenase (EC 1.5.1.11); D-lysopine dehydrogenase (EC 1.5.1.16): N2-(D-1-carboxyethyl)-L-lysine + NADP+ + H2O = L-lysine + pyruvate + NADPH + H+
   note: natural substrates
   ids: KEGG R00452; MetaCyc D-LYSOPINE-DEHYDROGENASE-RXN; BRENDA BR36892
- saccharopine dehydrogenase (NADP+, L-lysine-forming) (EC 1.5.1.8) [Homo sapiens AASS; Mus musculus Aass; Arabidopsis thaliana LKR/SDH]: N6-(L-1,3-dicarboxypropyl)-L-lysine + NADP+ + H2O = L-lysine + 2-oxoglutarate + NADPH + H+
   note: natural substrates
   ids: KEGG R00716; MetaCyc 1.5.1.8-RXN; SABIO-RK 1088; BRENDA BR36904
- saccharopine dehydrogenase (NAD+, L-glutamate-forming) (EC 1.5.1.9) [Homo sapiens AASS; Mus musculus Aass; Arabidopsis thaliana LKR/SDH]: N6-(L-1,3-dicarboxypropyl)-L-lysine + NAD+ + H2O = L-glutamate + (S)-2-amino-6-oxohexanoate + NADH + H+
   note: natural substrates
   ids: KEGG R02313; MetaCyc 1.5.1.9-RXN; SABIO-RK 2273; BRENDA BR37178,BS261177
- saccharopine dehydrogenase (NAD+, L-lysine-forming) (EC 1.5.1.7) [Saccharomyces cerevisiae S288C LYS1]; saccharopine dehydrogenase (NADP+, L-lysine-forming) (EC 1.5.1.8) [Homo sapiens AASS; Mus musculus Aass; Arabidopsis thaliana LKR/SDH]: N6-(L-1,3-dicarboxypropyl)-L-lysine + NAD+ + H2O = L-lysine + 2-oxoglutarate + NADH + H+
   note: natural substrates
   ids: KEGG R00715; MetaCyc 1.5.1.7-RXN; SABIO-RK 1087; BRENDA BR37179
- saccharopine dehydrogenase (NADP+, L-glutamate-forming) (EC 1.5.1.10) [Saccharomyces cerevisiae S288C LYS9]: N6-(L-1,3-dicarboxypropyl)-L-lysine + NADP+ + H2O = L-glutamate + (S)-2-amino-6-oxohexanoate + NADPH + H+
   note: natural substrates
   ids: KEGG R02315; MetaCyc RXN3O-127; BRENDA BR40355,BS287686
- lysine N-acetyltransferase (EC 2.3.1.32): acetyl phosphate + L-lysine = phosphate + N6-acetyl-L-lysine
   note: natural substrates
   ids: KEGG R01620; MetaCyc LYSINE-N-ACETYLTRANSFERASE-RXN; BRENDA BR44032
- acetyl-CoA C-myristoyltransferase (EC 2.3.1.155) [Homo sapiens SCP2, ACAA1; Mus musculus Scp2, Acaa1a, Acaa1b]; acetyl-CoA C-acyltransferase (EC 2.3.1.16) [Homo sapiens HADHB, SCP2, ACAA1, ACAA2; Mus musculus Hadhb, Scp2, Acaa1a, Acaa1b, Acaa2; Saccharomyces cerevisiae S288C POT1; Escherichia coli K-12 fadA, fadI; Arabidopsis thaliana KAT1, PED1, KAT5; Bacillus subtilis subsp. subtilis str. 168 fadA]; [acyl-carrier-protein] S-acetyltransferase (EC 2.3.1.38) [Homo sapiens FASN; Mus musculus Fasn; Saccharomyces cerevisiae S288C FAS1]; acetyl-CoA C-acetyltransferase (EC 2.3.1.9) [Homo sapiens ACAT2, ACAA1, ACAT1, ACAA2; Mus musculus Acat2, Acaa1a, Acaa1b, Acat1, Acaa2; Saccharomyces cerevisiae S288C ERG10; Escherichia coli K-12 atoB, yqeF; Arabidopsis thaliana ACCT1, ACCT2; Bacillus subtilis subsp. subtilis str. 168 mmgA]; hydroxymethylglutaryl-CoA reductase (NADPH) (EC 1.1.1.34) [Homo sapiens HMGCR; Mus musculus Hmgcr; Saccharomyces cerevisiae S288C HMG1, HMG2; Arabidopsis thaliana HMG1, HMG2]: 2 acetyl-CoA = CoA + acetoacetyl-CoA
   note: natural substrates
   ids: KEGG R00238; MetaCyc ACETYL-COA-ACETYLTRANSFER-RXN; SABIO-RK 531; BRENDA BR44092
- acetyl-CoA:lysine N6-acetyltransferase (EC 2.3.1.306): acetyl-CoA + L-lysine = CoA + N6-acetyl-L-lysine
   note: natural substrates
   ids: KEGG R00454; MetaCyc LYSACET-RXN; BRENDA BR53356
- hydroxylysine kinase (EC 2.7.1.81) [Homo sapiens HYKK; Mus musculus Hykk]: GTP + 5-hydroxy-L-lysine = GDP + 5-phosphooxy-L-lysine
   note: natural substrates
   ids: KEGG R03378; MetaCyc HYDROXYLYSINE-KINASE-RXN; SABIO-RK 12826,3183; BRENDA BR47807,BS357952
- butyrate-acetoacetate CoA-transferase (EC 2.8.3.9): butanoyl-CoA + acetoacetate = butanoate + acetoacetyl-CoA
   note: natural substrates
   ids: KEGG R01365; MetaCyc 2.8.3.9-RXN; SABIO-RK 1567; BRENDA BR47924
- 3-Aminobutyryl-CoA ammonia-lyase (EC 4.3.1.14): L-3-aminobutyryl-CoA = crotonoyl-CoA + NH3
   note: natural substrates
   ids: KEGG R03030; MetaCyc 4.3.1.14-RXN; BRENDA BR485
- 3-hydroxypropionyl-CoA dehydratase (EC 4.2.1.116); short-chain-enoyl-CoA hydratase (EC 4.2.1.150); enoyl-CoA hydratase (EC 4.2.1.17) [Homo sapiens HADHA, ECHS1, EHHADH; Mus musculus Hadha, Echs1, Ehhadh; Escherichia coli K-12 fadB, fadJ, paaF; Arabidopsis thaliana AIM1, ECHIA, At4g16800, MFP2; Bacillus subtilis subsp. subtilis str. 168 fadB]; medium-chain acyl-CoA dehydrogenase (EC 1.3.8.7) [Homo sapiens ACAD9, ACADL, ACADM; Mus musculus Acad9, Acadl, Acadm; Escherichia coli K-12 fadE]: a short-chain (3S)-3-hydroxyacyl-CoA = a short-chain trans-2-enoyl-CoA + H2O
   note: natural substrates
   ids: KEGG R03026; MetaCyc RXN-11667,RXN-15014; SABIO-RK 2876; BRENDA BR51003
- 3-hydroxybutyryl-CoA dehydrogenase (EC 1.1.1.157) [Bacillus subtilis subsp. subtilis str. 168 mmgB]; 3-hydroxy-2-methylbutyryl-CoA dehydrogenase (EC 1.1.1.178) [Homo sapiens HSD17B10; Mus musculus Hsd17b10]; 3-hydroxyacyl-CoA dehydrogenase (EC 1.1.1.35) [Homo sapiens EHHADH, HSD17B10, HADH; Mus musculus Ehhadh, Hsd17b10, Hadh; Escherichia coli K-12 fadB, fadJ; Arabidopsis thaliana AIM1, MFP2; Bacillus subtilis subsp. subtilis str. 168 fadN]; acetoacetyl-CoA reductase (EC 1.1.1.36): (S)-3-hydroxybutyryl-CoA + NAD+ = acetoacetyl-CoA + NADH
   note: natural substrates
   ids: KEGG R01975; MetaCyc RXN-11662; SABIO-RK 2018; BRENDA BS188053
-  (EC 3.5.1); 4-acetamidobutyrate deacetylase (EC 3.5.1.63): 5-acetamidopentanoate + H2O = acetate + 5-aminopentanoate
   note: natural substrates
   ids: KEGG R02276; MetaCyc AMVAL-RXN; BRENDA BS189973
-  (EC 1.2.4);  (EC 1.1.1): 5-Acetamidopentanoate + NADH + H+ + CO2 <=> 6-Acetamido-2-oxohexanoate + NAD+ + H2O
   note: oxidoreduction; natural substrates
   ids: KEGG R04142; MetaCyc KETAMID-RXN
-  (EC 2.6.1); L-lysine 6-transaminase (EC 2.6.1.36); N6-acetyl-beta-lysine transaminase (EC 2.6.1.65); 2-aminohexanoate transaminase (EC 2.6.1.67): 6-N-acetyl-L-lysine + 2-oxoglutarate = 6-(N-acetylamino)-2-oxohexanoate + L-glutamate
   note: natural substrates
   ids: KEGG R04029; MetaCyc ACETCAPR-RXN; BRENDA BS354063
- L-aminoadipate-semialdehyde dehydrogenase (EC 1.2.1.31) [Homo sapiens ALDH7A1; Mus musculus Aldh7a1; Saccharomyces cerevisiae S288C LYS2]; lysine 6-dehydrogenase (EC 1.4.1.18);  (EC SPONTANEOUS): (S)-2-aminoadipate 6-semialdehyde = (S)-2,3,4,5-tetrahydropiperidine-2-carboxylate + H2O
   note: spontaneous   the second step of two-step reaction (see R10054, R00446+R02317)   the first step of two-step reaction (see R03102, R02317+R11231 / R03103, R02317+R11232); natural substrates
   ids: KEGG R02317; MetaCyc RXN-8173; BRENDA BS413149
- glutaryl-CoA dehydrogenase (ETF) (EC 1.3.8.6) [Homo sapiens GCDH; Mus musculus Gcdh]: glutaryl-CoA + electron-transfer flavoprotein = crotonyl-CoA + CO2 + reduced electron-transfer flavoprotein
   note: natural substrates, protein
   ids: KEGG R02488; BRENDA BR36856
- [ribulose-bisphosphate carboxylase]-lysine N-methyltransferase (EC 2.1.1.127); [histone H3]-lysine4 N-trimethyltransferase (EC 2.1.1.354) [Homo sapiens PRDM9, SMYD1, SMYD2, SMYD3; Mus musculus Prdm9, Smyd1, Smyd2, Smyd3; Saccharomyces cerevisiae S288C SET1; Arabidopsis thaliana ASHH1, ATX1, ATXR3, ATXR7]; [histone H3]-lysine9 N-trimethyltransferase (EC 2.1.1.355) [Homo sapiens PRDM9; Mus musculus Prdm9]; [histone H3]-lysine27 N-trimethyltransferase (EC 2.1.1.356) [Homo sapiens EZH1, EZH2; Mus musculus Ezh1, Ezh2; Arabidopsis thaliana EZA1, MEA]; [histone H3]-lysine36 N-dimethyltransferase (EC 2.1.1.357) [Homo sapiens NSD1, NSD2, SETMAR; Mus musculus Nsd1, Nsd2, Setmar; Arabidopsis thaliana ATXR7]; [histone H3]-lysine36 N-trimethyltransferase (EC 2.1.1.359) [Homo sapiens ASH1L, PRDM9, SETD2, SETD5, SMYD5; Mus musculus Ash1l, Prdm9, Setd2, Setd5, Smyd5; Saccharomyces cerevisiae S288C SET2]; [histone H3]-lysine79 N-trimethyltransferase (EC 2.1.1.360) [Homo sapiens DOT1L; Mus musculus Dot1l; Saccharomyces cerevisiae S288C DOT1]; [histone H4]-lysine20 N-methyltransferase (EC 2.1.1.361) [Homo sapiens KMT5A, KMT5B, KMT5C, PRDM6, PRDM9; Mus musculus Kmt5a, Kmt5b, Kmt5c, Prdm6, Prdm9]; [histone H4]-N-methyl-L-lysine20 N-methyltransferase (EC 2.1.1.362) [Homo sapiens KMT5B, KMT5C, PRDM9; Mus musculus Kmt5b, Kmt5c, Prdm9]; [histone H3]-lysine4 N-methyltransferase (EC 2.1.1.364) [Homo sapiens KMT2A, KMT2B, KMT2C, KMT2D, SETD1A, SETD1B, SETD4, SETD7; Mus musculus Kmt2a, Kmt2b, Kmt2c, Kmt2d, Setd1a, Setd1b, Setd4, Setd7]; [histone H3]-lysine9 N-methyltransferase (EC 2.1.1.367) [Homo sapiens ASH1L, EHMT1, EHMT2, MECOM, PRDM16, SETD5; Mus musculus Ash1l, Ehmt1, Ehmt2, Mecom, Prdm16, Setd5; Arabidopsis thaliana SUVH3, SUVH4, SUVH5, SUVH6, SUVH7, SUVH8]; [histone H3]-lysine9 N-dimethyltransferase (EC 2.1.1.368) [Arabidopsis thaliana SUVH1]; [histone H3]-lysine27 N-methyltransferase (EC 2.1.1.369) [Arabidopsis thaliana ATXR5, ATXR6]; no enzyme assigned; [histone H3]-lysine4 N-dimethyltransferase (EC 2.1.1.370) [Homo sapiens NSD3; Mus musculus Nsd3]; [histone H3]-lysine27 N-dimethyltransferase (EC 2.1.1.371) [Homo sapiens NSD3; Mus musculus Nsd3]; [histone H4]-lysine20 N-trimethyltransferase (EC 2.1.1.372) [Homo sapiens SMYD5; Mus musculus Smyd5]; histone-lysine N-methyltransferase (EC 2.1.1.43); [cytochrome c]-lysine N-methyltransferase (EC 2.1.1.59) [Saccharomyces cerevisiae S288C CTM1]; calmodulin-lysine N-methyltransferase (EC 2.1.1.60) [Homo sapiens CAMKMT; Mus musculus Camkmt; Arabidopsis thaliana CaMKMT]: S-adenosyl-L-methionine + calmodulin L-lysine = S-adenosyl-L-homocysteine + calmodulin N6-methyl-L-lysine
   note: natural substrates
   ids: KEGG R03875,R03938,R04062,R04145; SABIO-RK 3679; BRENDA BR40567,BR43899
- [histone H3]-lysine4 N-trimethyltransferase (EC 2.1.1.354) [Homo sapiens PRDM9, SMYD1, SMYD2, SMYD3; Mus musculus Prdm9, Smyd1, Smyd2, Smyd3; Saccharomyces cerevisiae S288C SET1; Arabidopsis thaliana ASHH1, ATX1, ATXR3, ATXR7]; [histone H3]-lysine9 N-trimethyltransferase (EC 2.1.1.355) [Homo sapiens PRDM9; Mus musculus Prdm9]; [histone H3]-lysine27 N-trimethyltransferase (EC 2.1.1.356) [Homo sapiens EZH1, EZH2; Mus musculus Ezh1, Ezh2; Arabidopsis thaliana EZA1, MEA]; [histone H3]-lysine36 N-dimethyltransferase (EC 2.1.1.357) [Homo sapiens NSD1, NSD2, SETMAR; Mus musculus Nsd1, Nsd2, Setmar; Arabidopsis thaliana ATXR7]; [histone H3]-lysine36 N-trimethyltransferase (EC 2.1.1.359) [Homo sapiens ASH1L, PRDM9, SETD2, SETD5, SMYD5; Mus musculus Ash1l, Prdm9, Setd2, Setd5, Smyd5; Saccharomyces cerevisiae S288C SET2]; [histone H3]-lysine79 N-trimethyltransferase (EC 2.1.1.360) [Homo sapiens DOT1L; Mus musculus Dot1l; Saccharomyces cerevisiae S288C DOT1]; [histone H4]-N-methyl-L-lysine20 N-methyltransferase (EC 2.1.1.362) [Homo sapiens KMT5B, KMT5C, PRDM9; Mus musculus Kmt5b, Kmt5c, Prdm9]; [histone H3]-lysine9 N-dimethyltransferase (EC 2.1.1.368) [Arabidopsis thaliana SUVH1]; [histone H3]-lysine4 N-dimethyltransferase (EC 2.1.1.370) [Homo sapiens NSD3; Mus musculus Nsd3]; [histone H3]-lysine27 N-dimethyltransferase (EC 2.1.1.371) [Homo sapiens NSD3; Mus musculus Nsd3]; [histone H4]-lysine20 N-trimethyltransferase (EC 2.1.1.372) [Homo sapiens SMYD5; Mus musculus Smyd5]; [cytochrome c]-lysine N-methyltransferase (EC 2.1.1.59) [Saccharomyces cerevisiae S288C CTM1]; calmodulin-lysine N-methyltransferase (EC 2.1.1.60) [Homo sapiens CAMKMT; Mus musculus Camkmt; Arabidopsis thaliana CaMKMT]: S-Adenosyl-L-methionine + Protein N6-methyl-L-lysine <=> S-Adenosyl-L-homocysteine + Protein N6,N6-dimethyl-L-lysine
   note: natural substrates
   ids: KEGG R04866
- [histone H4]-lysine20 N-trimethyltransferase (EC 2.1.1.372) [Homo sapiens SMYD5; Mus musculus Smyd5]; [cytochrome c]-lysine N-methyltransferase (EC 2.1.1.59) [Saccharomyces cerevisiae S288C CTM1]; calmodulin-lysine N-methyltransferase (EC 2.1.1.60) [Homo sapiens CAMKMT; Mus musculus Camkmt; Arabidopsis thaliana CaMKMT]; [histone H3]-lysine4 N-trimethyltransferase (EC 2.1.1.354) [Homo sapiens PRDM9, SMYD1, SMYD2, SMYD3; Mus musculus Prdm9, Smyd1, Smyd2, Smyd3; Saccharomyces cerevisiae S288C SET1; Arabidopsis thaliana ASHH1, ATX1, ATXR3, ATXR7]; [histone H3]-lysine9 N-trimethyltransferase (EC 2.1.1.355) [Homo sapiens PRDM9; Mus musculus Prdm9]; [histone H3]-lysine27 N-trimethyltransferase (EC 2.1.1.356) [Homo sapiens EZH1, EZH2; Mus musculus Ezh1, Ezh2; Arabidopsis thaliana EZA1, MEA]; [histone H3]-lysine36 N-trimethyltransferase (EC 2.1.1.359) [Homo sapiens ASH1L, PRDM9, SETD2, SETD5, SMYD5; Mus musculus Ash1l, Prdm9, Setd2, Setd5, Smyd5; Saccharomyces cerevisiae S288C SET2]; [histone H3]-lysine79 N-trimethyltransferase (EC 2.1.1.360) [Homo sapiens DOT1L; Mus musculus Dot1l; Saccharomyces cerevisiae S288C DOT1]; [histone H3]-N6,N6-dimethyl-lysine9 N-methyltransferase (EC 2.1.1.366) [Homo sapiens SETDB1, SETDB2; Mus musculus Setdb1, Setdb2; Arabidopsis thaliana SUVR4]: S-Adenosyl-L-methionine + Protein N6,N6-dimethyl-L-lysine <=> S-Adenosyl-L-homocysteine + Protein N6,N6,N6-trimethyl-L-lysine
   note: natural substrates
   ids: KEGG R04867
- trimethyllysine dioxygenase (EC 1.14.11.8) [Homo sapiens TMLHE; Mus musculus Tmlhe]: N6,N6,N6-trimethyl-L-lysine + 2-oxoglutarate + O2 = (3S)-3-hydroxy-N6,N6,N6-trimethyl-L-lysine + succinate + CO2
   note: natural substrates
   ids: KEGG R03451; BRENDA BR586
-  (EC 3.4): N6,N6,N6-Trimethyl-L-lysine + 2 Protein <=> Protein N6,N6,N6-trimethyl-L-lysine + 2 H2O
   note: multi-step reaction; natural substrates, multi-step reaction
   ids: KEGG R04313
- glutarate-semialdehyde dehydrogenase (EC 1.2.1.20); L-glutamate gamma-semialdehyde dehydrogenase (EC 1.2.1.88) [Homo sapiens ALDH4A1; Mus musculus Aldh4a1; Saccharomyces cerevisiae S288C PUT2; Escherichia coli K-12 putA; Arabidopsis thaliana ALDH12A1; Bacillus subtilis subsp. subtilis str. 168 putC, rocA]: glutarate semialdehyde + NAD+ + H2O = glutarate + NADH
   note: natural substrates
   ids: KEGG R02401; SABIO-RK 2340; BRENDA BS189150
- procollagen galactosyltransferase (EC 2.4.1.50) [Homo sapiens COLGALT1, COLGALT2, PLOD3; Mus musculus Colgalt1, Colgalt2, Plod3]: UDPgalactose + procollagen 5-hydroxy-L-lysine = UDP + procollagen 5-(D-galactosyloxy)-L-lysine
   note: natural substrates, protein
   ids: KEGG R03380; BRENDA BS322825
- D-amino-acid transaminase (EC 2.6.1.21) [Arabidopsis thaliana DAAT; Bacillus subtilis subsp. subtilis str. 168 dat]: D-Lysine + 2-Oxo acid <=> 6-Amino-2-oxohexanoate + D-Amino acid
   note: natural substrates
   ids: KEGG R02851
- procollagen-lysine 5-dioxygenase (EC 1.14.11.4) [Homo sapiens PLOD1, PLOD2, PLOD3; Mus musculus Plod1, Plod2, Plod3]: Protein lysine + 2-Oxoglutarate + Oxygen <=> Procollagen 5-hydroxy-L-lysine + Succinate + CO2
   note: natural substrates, protein
   ids: KEGG R03376
- gamma-butyrobetaine dioxygenase (EC 1.14.11.1) [Homo sapiens BBOX1; Mus musculus Bbox1]: 4-trimethylammoniobutanoate + 2-oxoglutarate + O2 = 3-hydroxy-4-trimethylammoniobutanoate + succinate + CO2
   note: natural substrates
   ids: KEGG R02397; MetaCyc 1.14.11.1-RXN; SABIO-RK 2337,6990; BRENDA BR40459
- alanine racemase (EC 5.1.1.1) [Escherichia coli K-12 alr, dadX; Bacillus subtilis subsp. subtilis str. 168 alr1, alr2]; amino-acid racemase (EC 5.1.1.10) [Escherichia coli K-12 ygeA; Bacillus subtilis subsp. subtilis str. 168 racX]; lysine racemase (EC 5.1.1.5); arginine racemase (EC 5.1.1.9): L-lysine = D-lysine
   note: natural substrates
   ids: KEGG R00460; MetaCyc LYSINE-RACEMASE-RXN; BRENDA BR173
- lysine 2,3-aminomutase (EC 5.4.3.2) [Bacillus subtilis subsp. subtilis str. 168 kamA]: L-lysine = (3S)-3,6-diaminohexanoate
   note: radical intermediate; natural substrates
   ids: KEGG R00461; MetaCyc LYSINE-23-AMINOMUTASE-RXN; BRENDA BR26
- L-lysine oxidase (EC 1.4.3.14); L-amino-acid oxidase (EC 1.4.3.2) [Homo sapiens IL4I1; Mus musculus Il4i1; Bacillus subtilis subsp. subtilis str. 168 yobN]; L-arginine oxidase (EC 1.4.3.25) [Homo sapiens IL4I1; Mus musculus Il4i1]; lysine 2-monooxygenase (EC 1.13.12.2): L-lysine + O2 + H2O = 6-amino-2-oxohexanoate + NH3 + H2O2
   note: natural substrates
   ids: KEGG R00447; MetaCyc L-LYSINE-OXIDASE-RXN; SABIO-RK 887; BRENDA BR36876
- lysine 2-monooxygenase (EC 1.13.12.2): L-lysine + O2 = 5-aminopentanamide + CO2 + H2O
   note: natural substrates
   ids: KEGG R00449; MetaCyc LYSINE-2-MONOOXYGENASE-RXN; BRENDA BR40522
- ornithine decarboxylase (EC 4.1.1.17) [Homo sapiens ODC1; Mus musculus Odc1; Saccharomyces cerevisiae S288C SPE1; Escherichia coli K-12 speC, speF]; lysine decarboxylase (EC 4.1.1.18) [Escherichia coli K-12 ldcC, cadA]; arginine decarboxylase (EC 4.1.1.19) [Escherichia coli K-12 adiA, speA; Arabidopsis thaliana ADC1, ADC2; Bacillus subtilis subsp. subtilis str. 168 speA]; adenosylmethionine decarboxylase (EC 4.1.1.50) [Homo sapiens AMD1; Mus musculus Amd1, Amd2; Saccharomyces cerevisiae S288C SPE2; Escherichia coli K-12 speD; Arabidopsis thaliana SAMDC1, SAMDC2, SAMDC3, SAMDC4; Bacillus subtilis subsp. subtilis str. 168 speH]; diaminobutyrate decarboxylase (EC 4.1.1.86); lysine/ornithine carboxy-lyase (EC 4.1.1.B12): L-lysine = cadaverine + CO2
   note: natural substrates
   ids: KEGG R00462; MetaCyc LYSDECARBOX-RXN; SABIO-RK 899; BRENDA BR6435
- aspartate transaminase (EC 2.6.1.1) [Homo sapiens GOT1L1, GOT1, GOT2; Mus musculus Got1l1, Got1, Got2; Saccharomyces cerevisiae S288C AAT2, AAT1; Escherichia coli K-12 aspC; Arabidopsis thaliana ASP1, ASP2, ASP3, ASP4, ASP5, PAT; Bacillus subtilis subsp. subtilis str. 168 aspB, yhdR]; 2-aminoadipate transaminase (EC 2.6.1.39) [Homo sapiens AADAT; Mus musculus Aadat; Saccharomyces cerevisiae S288C ARO8]; aromatic-amino-acid transaminase (EC 2.6.1.57) [Saccharomyces cerevisiae S288C ARO8, ARO9; Escherichia coli K-12 tyrB]; kynurenine-oxoglutarate transaminase (EC 2.6.1.7) [Homo sapiens AADAT, GOT2, KYAT1, KYAT3; Mus musculus Aadat, Got2, Kyat1, Kyat3; Saccharomyces cerevisiae S288C ARO9, BNA3]: L-2-aminoadipate + 2-oxoglutarate = 2-oxoadipate + L-glutamate
   note: natural substrates
   ids: KEGG R01939; MetaCyc 2-AMINOADIPATE-AMINOTRANSFERASE-RXN; SABIO-RK 1992; BRENDA BR47689,BS356308
- beta-alanine—2-oxoglutarate transaminase (EC 2.6.1.120); 4-aminobutyrate-2-oxoglutarate transaminase (EC 2.6.1.19) [Homo sapiens ABAT; Mus musculus Abat; Saccharomyces cerevisiae S288C UGA1; Escherichia coli K-12 gabT, puuE; Bacillus subtilis subsp. subtilis str. 168 gabT]; alanine transaminase (EC 2.6.1.2) [Homo sapiens GPT, GPT2; Mus musculus Gpt, Gpt2; Saccharomyces cerevisiae S288C ALT1; Escherichia coli K-12 alaA, alaC; Arabidopsis thaliana ALAAT1, ALAAT2, GGAT1, GGAT2]; 5-aminovalerate transaminase (EC 2.6.1.48) [Escherichia coli K-12 gabT]: 5-aminopentanoate + 2-oxoglutarate = 5-oxopentanoate + L-glutamate
   note: natural substrates
   ids: KEGG R02274; MetaCyc VAGL-RXN; BRENDA BR47695
- L-aminoadipate-semialdehyde dehydrogenase (EC 1.2.1.31) [Homo sapiens ALDH7A1; Mus musculus Aldh7a1; Saccharomyces cerevisiae S288C LYS2]: (S)-2-amino-6-oxohexanoate + NADP+ + H2O = L-2-aminoadipate + NADPH + H+
   note: NAD+ (see R03102)   two-step reaction (see R02317+R11232); natural substrates
   ids: KEGG R03103; MetaCyc 1.2.1.31-RXN; SABIO-RK 2941; BRENDA BR29399,BS460135,BS460773
- aldehyde dehydrogenase (NAD+) (EC 1.2.1.3) [Homo sapiens ALDH1A1, ALDH1B1, ALDH3A2, ALDH3B2, ALDH7A1, ALDH9A1, ALDH2; Mus musculus Aldh1a1, Aldh1a7, Aldh1b1, Aldh3a2, Aldh3b2, Aldh3b3, Aldh7a1, Aldh9a1, Aldh2; Saccharomyces cerevisiae S288C ALD2, ALD3, HFD1; Arabidopsis thaliana ALDH22A1, ALDH2B4, ALDH2B7, ALDH2C4, ALDH3F1, ALDH3H1, ALDH3I1, ALDH7B4; Bacillus subtilis subsp. subtilis str. 168 ywdH, aldX, dhaS, aldY]; L-aminoadipate-semialdehyde dehydrogenase (EC 1.2.1.31) [Homo sapiens ALDH7A1; Mus musculus Aldh7a1; Saccharomyces cerevisiae S288C LYS2]; L-glutamate gamma-semialdehyde dehydrogenase (EC 1.2.1.88) [Homo sapiens ALDH4A1; Mus musculus Aldh4a1; Saccharomyces cerevisiae S288C PUT2; Escherichia coli K-12 putA; Arabidopsis thaliana ALDH12A1; Bacillus subtilis subsp. subtilis str. 168 putC, rocA]: (S)-2-amino-6-oxohexanoate + NAD+ + H2O = L-2-aminoadipate + NADH + H+
   note: NADP+ (see R03103)   two-step reaction (see R02317+R11231); natural substrates
   ids: KEGG R03102; MetaCyc 1.2.1.31-RXN_WOP,ALLYSINE-DEHYDROG-RXN; SABIO-RK 6517; BRENDA BR29399_WOP,BS396383,BS460135_WOP
- acyl-lysine deacylase (EC 3.5.1.17): N6-acetyl-L-lysine + H2O = L-lysine + acetate
   note: natural substrates
   ids: KEGG R00458; BRENDA BS116187
- acyl-lysine deacylase (EC 3.5.1.17): 6-Acetamido-2-oxohexanoate + H2O <=> Acetate + 6-Amino-2-oxohexanoate
   note: natural substrates
   ids: KEGG R04174
- trans-2-enoyl-CoA reductase (NAD+) (EC 1.3.1.44); enoyl-[acyl-carrier-protein] reductase (NADH) (EC 1.3.1.9) [Saccharomyces cerevisiae S288C FAS1; Escherichia coli K-12 fabI; Arabidopsis thaliana MOD1; Bacillus subtilis subsp. subtilis str. 168 fabI]: crotonyl-CoA + NADH = butyryl-CoA + NAD+
   note: The enzyme from Euglena gracilis acts on crotonoyl-CoA and, more slowly, on trans-hex-2-enoyl-CoA and trans-oct-2-enoyl-CoA.; natural substrates
   ids: KEGG R01171; MetaCyc RXN-12558; SABIO-RK 1408; BRENDA BS258558
- glutarate-CoA ligase (EC 6.2.1.6): ATP + glutarate + CoA = ADP + phosphate + glutaryl-CoA
   note: natural substrates
   ids: KEGG R02402; MetaCyc GLUTARATE--COA-LIGASE-RXN; BRENDA BR89
-  (EC SPONTANEOUS): 6-Amino-2-oxohexanoate <=> Delta1-Piperideine-2-carboxylate + H2O
   note: non-enzymatic; natural substrates
   ids: KEGG R04175; MetaCyc RXN-8172
- lysine 5,6-aminomutase (EC 5.4.3.3): D-lysine = (2R,5S)-2,5-diaminohexanoate
   note: natural substrates
   ids: KEGG R02852; MetaCyc D-LYSINE-56-AMINOMUTASE-RXN; BRENDA BR28
- lysine 5,6-aminomutase (EC 5.4.3.3): (3S)-3,6-diaminohexanoate = (3S,5S)-3,5-diaminohexanoate
   note: natural substrates
   ids: KEGG R03275; MetaCyc BETA-LYSINE-56-AMINOMUTASE-RXN; BRENDA BR27
- 5-aminopentanamidase (EC 3.5.1.30): 5-aminopentanamide + H2O = 5-aminopentanoate + NH3
   note: natural substrates
   ids: KEGG R02273; MetaCyc 5-AMINOPENTANAMIDASE-RXN; BRENDA BR19244
- dihydrolipoyllysine-residue succinyltransferase (EC 2.3.1.61) [Homo sapiens DLST; Mus musculus Dlst; Saccharomyces cerevisiae S288C KGD2; Escherichia coli K-12 sucB; Arabidopsis thaliana At5g55070, At4g26910; Bacillus subtilis subsp. subtilis str. 168 odhB]; 2-oxoglutarate dehydrogenase system (EC 1.2.1.105); oxoglutarate dehydrogenase (succinyl-transferring) (EC 1.2.4.2) [Homo sapiens OGDH, OGDHL; Mus musculus Ogdh; Saccharomyces cerevisiae S288C KGD1; Escherichia coli K-12 sucA; Bacillus subtilis subsp. subtilis str. 168 odhA]; dihydrolipoyl dehydrogenase (EC 1.8.1.4) [Homo sapiens DLD; Mus musculus Dld; Saccharomyces cerevisiae S288C LPD1; Escherichia coli K-12 lpdA; Arabidopsis thaliana LPD1, LPD2; Bacillus subtilis subsp. subtilis str. 168 pdhD, bfmBC, acoL]: 2-oxoadipate + CoA + NAD+ = glutaryl-CoA + CO2 + NADH
   note: 2-oxoglutarate dehydrogenase complex (see R08549)   multi-step reaction (see R01940+R02571+R07618); natural substrates, multi-step reaction
   ids: KEGG R01933; MetaCyc 2-KETO-ADIPATE-DEHYDROG-RXN; SABIO-RK 1987; BRENDA BS457571
- 2,4-diaminopentanoate dehydrogenase (EC 1.4.1.12): (2R,5S)-2,5-Diaminohexanoate + H2O + NAD+ <=> 2-Amino-5-oxohexanoate + Ammonia + NADH + H+
   note: NADPH (see R04688); natural substrates
   ids: KEGG R04687
- 2,4-diaminopentanoate dehydrogenase (EC 1.4.1.12): (2R,5S)-2,5-Diaminohexanoate + H2O + NADP+ <=> 2-Amino-5-oxohexanoate + Ammonia + NADPH + H+
   note: NADH (see R04687); natural substrates
   ids: KEGG R04688
- 1-piperideine-2-carboxylate/1-pyrroline-2-carboxylate reductase [NAD(P)H] (EC 1.5.1.1) [Homo sapiens CRYM; Mus musculus Crym; Arabidopsis thaliana SARD4]; 1-piperideine-2-carboxylate/1-pyrroline-2-carboxylate reductase (NADPH) (EC 1.5.1.21); thiomorpholine-carboxylate dehydrogenase (EC 1.5.1.25) [Homo sapiens CRYM; Mus musculus Crym]; 1-pyrroline-2-carboxylate reductase [NAD(P)H] (EC 1.5.1.49): L-pipecolate + NADP+ = 1-piperideine-2-carboxylate + NADPH + H+
   note: NADH (see R02201); natural substrates
   ids: KEGG R02203; MetaCyc RXN-19250,RXN-8166; SABIO-RK 2175; BRENDA BR36897
- L-pipecolate oxidase (EC 1.5.3.7) [Homo sapiens PIPOX; Mus musculus Pipox]: L-pipecolate + O2 = (S)-2,3,4,5-tetrahydropyridine-2-carboxylate + H2O2
   note: natural substrates
   ids: KEGG R02204; MetaCyc L-PIPECOLATE-OXIDASE-RXN; SABIO-RK 2176; BRENDA BR36911,BS259362
-  (EC 1.5.1); 1-piperideine-2-carboxylate/1-pyrroline-2-carboxylate reductase [NAD(P)H] (EC 1.5.1.1) [Homo sapiens CRYM; Mus musculus Crym; Arabidopsis thaliana SARD4]; 1-piperideine-2-carboxylate/1-pyrroline-2-carboxylate reductase (NADPH) (EC 1.5.1.21); 1-pyrroline-2-carboxylate reductase [NAD(P)H] (EC 1.5.1.49); DELTA1-piperideine-2-carboxylate/DELTA1-pyrroline-2-carboxylate reductase (NADH) (EC 1.5.1.B5): L-pipecolate + NAD+ = DELTA1-piperideine-2-carboxylate + NADH + H+
   note: NADPH (see R02203); natural substrates
   ids: KEGG R02201; MetaCyc RXN-14210,RXN-8166_WOP; SABIO-RK 2174; BRENDA BR51216
- L-pipecolate dehydrogenase (EC 1.5.99.3): L-Pipecolate + FAD <=> FADH2 + (S)-2,3,4,5-Tetrahydropyridine-2-carboxylate
   note: natural substrates
   ids: KEGG R02205
- no enzyme assigned: (S)-2,3,4,5-Tetrahydropyridine-2-carboxylate <=> L-Pipecolate
   note: unclear reaction   incomplete reaction; natural substrates
   ids: KEGG R08414
Gene names in square brackets are Swiss-Prot proteins with that EC number.